EC 3.5.4.27: methenyltetrahydromethanopterin cyclohydrolase (BRENDA) (part 2 of 2)
Reaction: 5,10-methenyl-5,6,7,8-tetrahydromethanopterin + H2O = 5-formyl-5,6,7,8-tetrahydromethanopterin

Carbone, V.; Schofield, L.R.; Beattie, A.K.; Sutherland-Smith, A.J.; Ronimus, R.S. The crystal structure of methenyltetrahydromethanopterin cyclohydrolase from Methanobrevibacter ruminantium (2013), Proteins, 81, 2064-2070.
Organisms: Methanobrevibacter ruminantium, Methanobrevibacter ruminantium DSM 1093
Protein: mch (D3E4S5) [Methanobrevibacter ruminantium, Methanobrevibacter ruminantium DSM 1093]
Function: physiological function (the enzyme is involved in the methanogenesis pathway of archaea as a C1 unit carrier) [Methanobrevibacter ruminantium]
Subunits: trimer [Methanobrevibacter ruminantium]
Crystal structure: crystal structure of apoenzyme is solved at 1.37 A resolution [Methanobrevibacter ruminantium]
Cloning: expression in Escherichia coli [Methanobrevibacter ruminantium]

Shima, S.; Herault, D.; Berkessel, A.; Thauer, R. Activation and thermostabilization effects of cyclic 2,3-diphosphoglycerate on enzymes from the hyperthermophilic Methanopyrus kandleri (1998), Arch. Microbiol., 170, 469-472 .
Organisms: Methanopyrus kandleri
Natural substrates and products: 5,10-methenyl-5,6,7,8-tetrahydromethanopterin + H2O -> 5-formyl-5,6,7,8-tetrahydromethanopterin
Activators (+): 2,3-bisphosphoglycerate (optimally active at 0.6 M, about 5500 U/mg); cyclic 2,3-bisphosphoglycerate (optimally active at 0.75 M, about 7500 U/mg); phosphate (optimally active at 1.5 M, about 9000 U/mg)
Function: physiological function (in hyperthermophilic methanogens of the orders Methanobacteriales and Methanopyrales, the cyclic 2,3-bisphosphoglycerate (cDPG) concentration appears to correlate with the growth temperature optimum, the concentration being 1 M in Methanopyrus kandleri (98°C))
Source tissue: growth temperature optimum is 98°C
pH optimum: 8 (assay at)
Temperature optimum: 65 °C (assay at)
Thermal stability: 90 °C (enzyme in 40 mM potassium phosphate, pH 8.0, 1 h, 8% activity remaining, with addition of 0.5 M cyclic 2,3-bisphosphoglycerate or 0.7 M bisphosphoglycerate or 1.5 M phosphate, 100% activity are remaining)
Names used: cyclohydrolase; N5,N10-methenyltetrahydromethanopterin cyclohydrolase